# formyltetrahydrofolate dehydrogenase
KEGG ortholog K00289
Symbol: ALDH1L
EC: 1.5.1.6

## Reactions catalysed
  10-Formyltetrahydrofolate + NADP+ + H2O <=> Tetrahydrofolate + CO2 + NADPH + H+ (R00941)

## Pathways
  One carbon pool by folate (map00670)
  Metabolic pathways (map01100)

## Functional classification
  Enzymes > 1. Oxidoreductases > 1.5  Acting on the CH-NH group of donors > 1.5.1  With NAD+ or NADP+ as acceptor > 1.5.1.6  formyltetrahydrofolate dehydrogenase

## Genes in model organisms
  Homo sapiens (human): ALDH1L1, ALDH1L2
  Mus musculus (house mouse): Aldh1l1, Aldh1l2
  Drosophila melanogaster (fruit fly): CG8665
  Caenorhabditis elegans (nematode): alh-3
  Rattus norvegicus (rat): Aldh1l2, Aldh1l1
  Danio rerio (zebrafish): aldh1l2, aldh1l1

## Cross-references
  GO: 0016155

## References
  Cook RJ et al. Isolation and characterization of cDNA clones for rat liver 10-formyltetrahydrofolate dehydrogenase. J Biol Chem 266:4965-73 (1991) PMID:1848231
